# IST1
Organism: Homo sapiens

Complexes listed under this subunit:
IST1 x14 [PDB; PDB:6tza]
IST1, ULK3 [PDB; PDB:4wzx]
IST1, SPART [PDB; PDB:4u7i]
IST1 x2, CAPN7 x2 [PDB; PDB:8uc6]
IST1, SPAST [PDB, hu.MAP2; PDB:7s7j]